Hypothetical role of the AhR pathway in the development of inflammatory bowel disease after exposure to environmental PAH
Activation of the NFκB Pathway Enhances AhR Expression in Intestinal Caco-2 Cells. S. Champion, et al. ISRN Toxicol. 2013;2013:792452. PMC3818893, F6

Hypothetical role of the AhR pathway in the development of inflammatory bowel disease after exposure to environmental PAH. B(a)P: benzo(a)pyrene; BPDE: benzo(a)pyrene diol epoxide.

Possible Homo sapiens genes, matched automatically to the figure's text: PAH, AHR, IL1B
